# glycine N-acyltransferase
EC 2.3.1.13
Class: Transferases > Acyltransferases > Transferring groups other than aminoacyl groups
Systematic name: acyl-CoA:glycine N-acyltransferase
Also called: glycine acyltransferase; glycine-N-acylase

## Reaction
- acyl-CoA + glycine = CoA + N-acylglycine

## Reactions in KEGG
- Acyl-CoA + Glycine <=> CoA + N-Acylglycine (R00395)

## Substrates
- acyl-CoA; glycine

## Products
- CoA; N-acylglycine

## Comment
- The CoA derivatives of a number of aliphatic and aromatic acids, but not phenylacetyl-CoA or (indol-3-yl)acetyl-CoA, can act as donor. Not identical with EC 2.3.1.68 glutamine N-acyltransferase or EC 2.3.1.71 glycine N-benzoyltransferase.

## Orthologs
- glycine N-acyltransferase / glycine N-benzoyltransferase (GLYAT, K00628): human GLYAT
- glycine N-acyltransferase (GLYATL2, K22749): human GLYATL2

## History
- EC 2.3.1.13 created 1961

## References
- Nandi DL et al. Benzoyl-coenzyme A:glycine N-acyltransferase and phenylacetyl-coenzyme A:glycine N-acyltransferase from bovine liver mitochondria. Purification and characterization. J Biol Chem 254:7230-7 (1979) PMID:457678
- SCHACHTER D and TAGGART JV. Glycine N-acylase: purification and properties. J Biol Chem 208:263-75 (1954) PMID:13174534
- Webster LT et al. Identification of separate acyl- CoA:glycine and acyl-CoA:L-glutamine N-acyltransferase activities in mitochondrial fractions from liver of rhesus monkey and man. J Biol Chem 251:3352-8 (1976) PMID:931988
